Organism: Bacillus subtilis 168
Source: SubtiWiki functional category

Genes and their functions:
- blyA (BSU_21410): SPß-mediated lysis
   product: N-acetylmuramoyl-L-alanine amidase
   EC: 3.5.1.28
   reaction: Hydrolyzes the link between N-acetylmuramoyl residues and L-amino acid residues in certain cell-wall glycopeptides (according to UniProt)
   localization: secreted (according to UniProt)
- cwlA (BSU_25900): minor autolysin
   product: N-acetylmuramoyl-L-alanine amidase
   EC: 3.5.1.28
   reaction: Hydrolyzes the link between N-acetylmuramoyl residues and L-amino acid residues in certain cell-wall glycopeptides (according to UniProt)
- cwlC (BSU_17410): mother cell lysis
   product: N-acetylmuramoyl-L-alanine amidase
   EC: 3.5.1.28
   reaction: Hydrolyzes the link between N-acetylmuramoyl residues and L-amino acid residues in certain cell-wall glycopeptides (according to UniProt)
   localization: secreted (according to Swiss-Prot)
- cwlD (BSU_01530): spore cortex peptidoglycan synthesis
   product: N-acetylmuramoyl-L-alanine amidase
   EC: 3.5.1.28
   reaction: formation of muramic acid delta-lacton in spore cortex peptidoglycan [PMID 14679227]; hydrolyzes the link between N-acetylmuramoyl residues and L-amino acid residues in spore peptidoglycan [PMID 40875325]
   localization: secreted (according to Swiss-Prot)
- cwlH (BSU_25710): cell wall metabolism
   product: N-acetylmuramoyl-L-alanine amidase
   EC: 3.5.1.28
   reaction: Hydrolyzes the link between N-acetylmuramoyl residues and L-amino acid residues in certain cell-wall glycopeptides (according to UniProt)
   localization: secreted (according to UniProt)
- cwlK (BSU_02810): cell wall turnover
   product: peptidoglycan hydrolytic L,D-endopeptidase
   reaction: cleaves the peptide bond between L-Ala (position 1 in the peptioglycan peptide) and D-Glu (position 2) [PMID 18266855]
   localization: cell membrane [PMID 17588176]
- cwlO (BSU_34800): cell wall synthesis, cell elongation
   product: endopeptidase-type autolysin
   reaction: cleaves the peptide bond between D-Glu (position 2 in the peptioglycan peptide) and m-diamino pimelic acid (position 3) [PMID 18266855]; degradation of gamma-polyglutamic acid [PMID 29458655]
   effectors: cwlO requires activation by ftsE-ftsX [PMID 23869552, 23855774]; activity requires functional mbl [PMID 23869552]; both enzymatic activities are inhibited by interaction with iseA [PMID 29458655]
   localization: extracellular (signal peptide) [PMID 18957862]; localizes to the outer lateral sidewall of the cell (via the N-terminal domain) [PMID 22139507]; cell membrane in a ftsX-dependent manner [PMID 23869552]
- cwlP (BSU_21350): cell wall turnover
   product: cell wall hydrolase
   reaction: hydrolyzes the peptidoglycan and cell wall of B. subtilis [PMID 20980266]
   localization: cell membrane (according to Swiss-Prot)
- cwlS (BSU_19410): cell separation
   product: D,L-endopeptidase, peptidoglycan hydrolase
   reaction: cleaves the peptide bond between D-Glu (position 2 in the peptioglycan peptide) and m-diamino pimelic acid (position 3) [PMID 18266855]; degradation of gamma-polyglutamic acid [PMID 29458655]; Hydrolysis of gamma-D-glutamyl bonds to the L-terminus (position 7) of meso-diaminopimelic acid (meso-A(2)pm) in 7-(L-Ala-gamma-D-Glu)-meso-A(2)pm and 7-(L-Ala-gamma-D-Glu)-7-(D-Ala)-meso-A(2)pm. It is required that the D-terminal amino and carboxy groups of meso-A(2)pm are unsubstituted (according to UniProt)
   effectors: both enzymatic activities are inhibited by interaction with iseA [PMID 29458655]
   localization: localizes to cell septa and poles [PMID 22139507]
- cwlT (BSU_04970): conjugative transfer of ICEBs1
   product: cell wall hydrolase
   reaction: hydrolysis of peptidoglycan (linkage between N-acetylmuramic acid and N-acetylglucosamine and bond between D--glutamate and meso-diaminopimelic acid) [PMID 18305117]; degradation of gamma-polyglutamic acid [PMID 29458655]
   effectors: both enzymatic activities are inhibited by interaction with iseA [PMID 29458655]
   localization: secreted (with signal peptide) [PMID 24532767]; may be a lipoprotein, but the lipid anchor is not required for function [PMID 24532767]
- iseA (BSU_18380): protection against cell envelope stress
   product: inhibitor of autolysins
   localization: secreted [PMID 34871030]
- lytA (BSU_35640): autolysis
   product: secretion of major autolysin lytC
   localization: cell membrane (according to UniProt)
- lytB (BSU_35630): autolysis
   product: modifier protein of major autolysin lytC
   localization: cell membrane (according to UniProt)
- lytC (BSU_35620): major autolysin, cell separation, wall turnover
   product: N-acetylmuramoyl-L-alanine amidase
   EC: 3.5.1.28
   reaction: Hydrolyzes the link between N-acetylmuramoyl residues and L-amino acid residues in certain cell-wall glycopeptides (according to UniProt)
   localization: secreted (according to Swiss-Prot); for an analysis of motion of lytC, see [PMID 38381561]
- lytD (BSU_35780): minor autolysin, cell separation
   product: peptidoglycan N-acetylglucosaminidase
   EC: 3.2.1.96
   reaction: hydrolysis of the glycosidic bond between N-acetyl--d-glucosamine residues and adjacent monosaccharides [PMID 18266855]; Endohydrolysis of the N,N'-diacetylchitobiosyl unit in high-mannose glycopeptides and glycoproteins containing the -(Man(GlcNAc)(2))Asn-structure. One N-acetyl-D-glucosamine residue remains attached to the protein, the rest of the oligosaccharide is released intact (according to UniProt)
   localization: extracellular (signal peptide) [PMID 18957862]
- lytE (BSU_09420): major autolysin, cell elongation and separation
   product: cell wall hydrolase (major autolysin),endopeptidase-type autolysin
   EC: 3.4.-.-
   reaction: cleaves the peptide bond between D-Glu (position 2 in the peptioglycan peptide) and m-diamino pimelic acid (position 3) [PMID 18266855]; degradation of gamma-polyglutamic acid [PMID 29458655]
   effectors: activity requires functional mreB and mreBH [PMID 23869552, 16950129]; both enzymatic activities are inhibited by interaction with iseA [PMID 29458655]; activity is inhibited by Mg2+ [PMID 35064120]
   localization: binds the cell wall [PMID 21261835]; localizes to cell septa, poles and lateral sidewall of the cell (via the N-terminal domain) [PMID 22139507]; localization to lateral cell wall depends on the interaction with mreBH [PMID 23869552]
- lytF (BSU_09370): cell separation
   product: gamma-D-glutamate-meso-diaminopimelate muropeptidase (minor autolysin)
   EC: 3.4.-.-
   reaction: cleaves the peptide bond between D-Glu (position 2 in the peptioglycan peptide) and m-diamino pimelic acid (position 3) [PMID 18266855]; degradation of gamma-polyglutamic acid [PMID 29458655]
   effectors: both enzymatic activities are inhibited by interaction with iseA [PMID 29458655]
   localization: secreted (according to Swiss-Prot); localizes to cell septa and poles on the vegetative cell surface, this depends on the presence of lipoteichoic acids (ltaS) [PMID 25288647, 22139507]; for an analysis of motion of lytF, see [PMID 38381561]
- lytG (BSU_31120): cell wall turnover
   product: peptidoglycan N-acetylglucosaminidase
   reaction: hydrolysis of the glycosidic bond between N-acetyl-β-d-glucosamine residues and adjacent monosaccharides [PMID 18266855]
   localization: secreted (according to Swiss-Prot)
- lytS (BSU_28930): control of pyruvate utilization
   product: two-component sensor kinase
   reaction: ATP + L-histidine => ADP + N-phospho-L-histidine (according to UniProt)
   modification: autophosphorylation on a His residue
   localization: membrane (putative, due to presence of 5 membrane-spanning domains, according to Uniprot)
- lytT (BSU_28920): control of pyruvate utilization
   product: two-component response regulator
   modification: phosphorylated on Asp by lytS
   localization: cytoplasm (according to UniProt)
- pbpE (BSU_34440): endopeptidase
   product: penicillin-binding protein PBP 4*
   localization: cell membrane (according to UniProt); distinct foci and bands at cell periphery [PMID 15758244]
- xepA (BSU_12780): phage release
   product: PBSX prophage lytic exoenzyme
   localization: extracellular (no signal peptide) [PMID 18957862]
- xlyA (BSU_12810): PBSX prophage-mediated lysis
   product: N-acetylmuramoyl-L-alanine amidase
   EC: 3.5.1.28
   reaction: Hydrolyzes the link between N-acetylmuramoyl residues and L-amino acid residues in certain cell-wall glycopeptides (according to UniProt)
   localization: extracellular (no signal peptide) [PMID 18957862]
- xlyB (BSU_12460): PBSX prophage-mediated lysis
   product: N-acetylmuramoyl-L-alanine amidase
   EC: 3.5.1.28
   reaction: Hydrolyzes the link between N-acetylmuramoyl residues and L-amino acid residues in certain cell-wall glycopeptides (according to UniProt)
   localization: secreted (according to UniProt)
- yocH (BSU_19210): cell wall turnover
   product: peptidoglycan hydrolase
   localization: extracellular (signal peptide) [PMID 18957862]
- ykvT (BSU_13820): unknown
- ytkC (BSU_30640): unknown
   localization: cell membrane (according to UniProt)
- amiE (BSU_01670): recycling of cell wall material
   product: N-acetylmuramyl-L-alanine amidase
   reaction: hydrolyzes the amide bond between MurNAc and the L-alanine residue of the stem peptide [PMID 20400549]; Hydrolyzes the link between N-acetylmuramoyl residues and L-amino acid residues in certain cell-wall glycopeptides
- gamA (BSU_02360): glucosamine utilization
   product: glucosamine-6-phosphate deaminase
   reaction: α-D-glucosamine 6-phosphate + H2O => β-D-fructose 6-phosphate + NH4+ (according to UniProt)
   kinetics: K(M): 3.0 mM [PMID 14343123]
- gamP (BSU_02350): glucosamine uptake and phosphorylation
   product: glucosamine-specific PTS, EIICBA
   EC: 2.7.1.69
   reaction: protein EIIA Npi-phospho-L-histidine + protein EIIB => protein EIIA + protein EIIB Npi-phospho-L-histidine/cysteine (according to UniProt)
   localization: membrane [PMID 18763711]
- gamR (BSU_02370): regulation of glucosamine utilization
   product: transcriptional regulator (GntR family)
   effectors: glucosamine-6-phosphate acts as molecular inducer that prevents GamR from binding to its operator sites in the promoter regions of the gamA-gamP and gamR-ybgB operons [PMID 24673833]
- glpQ (BSU_02130): glycerol-3-phosphate utilization, degradation of wall teichoic acid during phosphate starvation
   product: glycerolphosphate diester phosphodiesterase
   EC: 3.1.4.46
   reaction: exohydrolytic activity on wall teichoic acid, acts in concert with phoD [PMID 27780866]; removes glycerolphosphates from the free end of the unsubstituted wall teichoic acid up to the peptidoglycan linker [PMID 32047114]; sn-glycero-3-phosphoester + H2O => alcohol + H+ + sn-glycerol 3-phosphate (according to UniProt)
   localization: extracellular (signal peptide) [PMID 18957862]
- murP (BSU_01680): N-acetyl muramic acid uptake and phosphorylation
   product: N-acetyl muramic acid PTS permease, EIIBC component
   EC: 2.7.1.69
   reaction: transport and concomitant phosphorylation of N-acetyl muramic acid
- murQ (BSU_01700): cell wall turnover
   product: N-acetyl-muramic acid-6P etherase
   reaction: H2O + N-acetyl-D-muramate 6-phosphate => (R)-lactate + N-acetyl-D-glucosamine 6-phosphate (according to UniProt)
   modification: phosphorylation on Ser-2 [PMID 17218307]
- murR (BSU_01690): regulation of muramic acid utilization
   product: transcriptional repressor
- nagA (BSU_35010): N-acetylglucosamine utilization
   product: N-acetylglucosamine-6-phosphate deacetylase
   EC: 3.5.1.25
   reaction: H2O + N-acetyl-D-glucosamine 6-phosphate => acetate + D-glucosamine 6-phosphate (according to UniProt)
   kinetics: K(M): 1.4 mM [PMID 14343123]
- nagB (BSU_35020): N-acetylglucosamine utilization
   product: glucosamine-6-phosphate deaminase
   reaction: α-D-glucosamine 6-phosphate + H2O => β-D-fructose 6-phosphate + NH4+ (according to UniProt)
- nagZ (BSU_01660): cell wall recycling
   product: N-acetylglucosaminidase
   EC: 3.2.1.52
   reaction: cleaves muropeptides derived from peptidoglycan, but not peptidoglycan itself [PMID 20400549]; Hydrolysis of terminal non-reducing N-acetyl-D-hexosamine residues in N-acetyl-beta-D-hexosaminides (according to UniProt)
   localization: secreted (with signal peptide), remains to some extent cell wall-associated [PMID 20400549]
- ykfA (BSU_12970): unknown
- yqiI (BSU_24190): cell wall metabolism
   product: peptidoglycan hydrolase
   reaction: cell wall hydrolysis [PMID 22843846]
   localization: secreted (with N-terminal signal sequence for SEC-mediated transport) [PMID 22843846]
- cwlK (BSU_02810): cell wall turnover
   product: peptidoglycan hydrolytic L,D-endopeptidase
   reaction: cleaves the peptide bond between L-Ala (position 1 in the peptioglycan peptide) and D-Glu (position 2) [PMID 18266855]
   localization: cell membrane [PMID 17588176]
- cwlO (BSU_34800): cell wall synthesis, cell elongation
   product: endopeptidase-type autolysin
   reaction: cleaves the peptide bond between D-Glu (position 2 in the peptioglycan peptide) and m-diamino pimelic acid (position 3) [PMID 18266855]; degradation of gamma-polyglutamic acid [PMID 29458655]
   effectors: cwlO requires activation by ftsE-ftsX [PMID 23869552, 23855774]; activity requires functional mbl [PMID 23869552]; both enzymatic activities are inhibited by interaction with iseA [PMID 29458655]
   localization: extracellular (signal peptide) [PMID 18957862]; localizes to the outer lateral sidewall of the cell (via the N-terminal domain) [PMID 22139507]; cell membrane in a ftsX-dependent manner [PMID 23869552]
- cwlS (BSU_19410): cell separation
   product: D,L-endopeptidase, peptidoglycan hydrolase
   reaction: cleaves the peptide bond between D-Glu (position 2 in the peptioglycan peptide) and m-diamino pimelic acid (position 3) [PMID 18266855]; degradation of gamma-polyglutamic acid [PMID 29458655]; Hydrolysis of gamma-D-glutamyl bonds to the L-terminus (position 7) of meso-diaminopimelic acid (meso-A(2)pm) in 7-(L-Ala-gamma-D-Glu)-meso-A(2)pm and 7-(L-Ala-gamma-D-Glu)-7-(D-Ala)-meso-A(2)pm. It is required that the D-terminal amino and carboxy groups of meso-A(2)pm are unsubstituted (according to UniProt)
   effectors: both enzymatic activities are inhibited by interaction with iseA [PMID 29458655]
   localization: localizes to cell septa and poles [PMID 22139507]
- lytE (BSU_09420): major autolysin, cell elongation and separation
   product: cell wall hydrolase (major autolysin),endopeptidase-type autolysin
   EC: 3.4.-.-
   reaction: cleaves the peptide bond between D-Glu (position 2 in the peptioglycan peptide) and m-diamino pimelic acid (position 3) [PMID 18266855]; degradation of gamma-polyglutamic acid [PMID 29458655]
   effectors: activity requires functional mreB and mreBH [PMID 23869552, 16950129]; both enzymatic activities are inhibited by interaction with iseA [PMID 29458655]; activity is inhibited by Mg2+ [PMID 35064120]
   localization: binds the cell wall [PMID 21261835]; localizes to cell septa, poles and lateral sidewall of the cell (via the N-terminal domain) [PMID 22139507]; localization to lateral cell wall depends on the interaction with mreBH [PMID 23869552]
- lytF (BSU_09370): cell separation
   product: gamma-D-glutamate-meso-diaminopimelate muropeptidase (minor autolysin)
   EC: 3.4.-.-
   reaction: cleaves the peptide bond between D-Glu (position 2 in the peptioglycan peptide) and m-diamino pimelic acid (position 3) [PMID 18266855]; degradation of gamma-polyglutamic acid [PMID 29458655]
   effectors: both enzymatic activities are inhibited by interaction with iseA [PMID 29458655]
   localization: secreted (according to Swiss-Prot); localizes to cell septa and poles on the vegetative cell surface, this depends on the presence of lipoteichoic acids (ltaS) [PMID 25288647, 22139507]; for an analysis of motion of lytF, see [PMID 38381561]
- lytH (BSU_32340): endospore cortex maturation
   product: peptidoglycan hydrolase
   reaction: cleaves the peptide bond between L-Ala (position 1 in the peptioglycan peptide) and D-Glu (position 2) [PMID 18266855]
- yqgT (BSU_24830): cell wall metabolism
   product: peptidoglycan hydrolase
   reaction: cleaves the peptide bond between D-Glu (position 2 in the peptioglycan peptide) and m-diamino pimelic acid (position 3) [PMID 18266855]; has both endopeptidase and carboxypeptidase activities [PMID 18266855]
   cofactors: Zn
   localization: extracellular space (according to UniProt)
- lytD (BSU_35780): minor autolysin, cell separation
   product: peptidoglycan N-acetylglucosaminidase
   EC: 3.2.1.96
   reaction: hydrolysis of the glycosidic bond between N-acetyl--d-glucosamine residues and adjacent monosaccharides [PMID 18266855]; Endohydrolysis of the N,N'-diacetylchitobiosyl unit in high-mannose glycopeptides and glycoproteins containing the -(Man(GlcNAc)(2))Asn-structure. One N-acetyl-D-glucosamine residue remains attached to the protein, the rest of the oligosaccharide is released intact (according to UniProt)
   localization: extracellular (signal peptide) [PMID 18957862]
- lytG (BSU_31120): cell wall turnover
   product: peptidoglycan N-acetylglucosaminidase
   reaction: hydrolysis of the glycosidic bond between N-acetyl-β-d-glucosamine residues and adjacent monosaccharides [PMID 18266855]
   localization: secreted (according to Swiss-Prot)
- namZ (BSU_01650): cell wall turnover and recycling
   product: exo-β-N-acetylmuramidase
   reaction: exo-lytic cleavage of β-1,4-MurNAc entities from the non-reducing ends of peptidoglycan chains [PMID 33684445]; hydrolysis of the peptidoglycan-derived disaccharide MurNAc-β-1,4-GlcNAc [PMID 33684445]
- upsH (BSU_22980): maintainance of the pool of undecaprenyl phosphate
   product: undecaprenyl-diphosphate teichoic acid hydrolase
- ushA (BSU_23830): maintainance of the pool of undecaprenyl phosphate
   product: undecaprenyl-monophosphate sugar hydrolase
- yqiI (BSU_24190): cell wall metabolism
   product: peptidoglycan hydrolase
   reaction: cell wall hydrolysis [PMID 22843846]
   localization: secreted (with N-terminal signal sequence for SEC-mediated transport) [PMID 22843846]

This is the category Cell wall degradation/ turnover

Parent categories: Cellular processes > Cell envelope and cell division

Sub-categories: Autolysis; Utilization of cell wall components; N-acetyl-β-D-glucosaminidases; Autolysis/ based on similarity; Endopeptidases
